# Plexins
Organism: Homo sapiens
Source: HPMR, mainclass

Members (9):
PLXNA1, PLXNA2, PLXNA3, PLXNA4, PLXNB1, PLXNB2, PLXNB3, PLXNC1, PLXND1